Cadmium Chloride (part 6 of 32)
Mus musculus, Comparative Toxicogenomics Database, MeSH D019256

- [Cadmium Chloride results in increased abundance of Cadmium] which results in increased expression of CHD5 mRNA (PMID 28111341)
- [Cadmium Chloride results in increased abundance of Cadmium] which affects the expression of CHDH mRNA (PMID 28111341)
- [Cadmium Chloride results in increased abundance of Cadmium] which results in increased expression of CHDH mRNA (PMID 37236586)
- [Cadmium Chloride results in increased abundance of Cadmium] which results in decreased expression of CHIC2 mRNA (PMID 37236586)
- [Acetylcysteine co-treated with baicalin] inhibits the reaction [Cadmium Chloride results in decreased expression of CHKA protein] (PMID 38241915)
- [Cadmium Chloride results in increased abundance of Cadmium] which results in decreased expression of CHKA mRNA (PMID 37236586)
- TFAM inhibits the reaction [Cadmium Chloride results in increased expression of CHKA protein] (PMID 38241915)
- [Cadmium Chloride results in increased abundance of Cadmium] which results in increased expression of CHM mRNA (PMID 37236586)
- [Cadmium Chloride results in increased abundance of Cadmium] which results in decreased expression of CHMP1B mRNA (PMID 37236586)
- [Cadmium Chloride results in increased abundance of Cadmium] which results in decreased expression of CHMP1B2 mRNA (PMID 37236586)
- [Cadmium Chloride results in increased abundance of Cadmium] which results in increased expression of CHMP2A mRNA (PMID 37236586)
- [Cadmium Chloride results in increased abundance of Cadmium] which results in increased expression of CHMP2B mRNA (PMID 37325564)
- [Cadmium Chloride results in increased abundance of Cadmium] which results in increased expression of CHRD mRNA (PMID 37236586)
- [Cadmium Chloride results in decreased activity of CHRM1 protein] which results in increased expression of GSK3B mRNA (PMID 27377441)
- [Cadmium Chloride results in decreased activity of CHRM1 protein] which results in increased expression of MAPT protein (PMID 27377441)
- [Cadmium Chloride results in decreased activity of CHRM1 protein] which results in increased expression of MAPT protein modified form (PMID 27377441)
- CHRM1 mRNA inhibits the reaction [Cadmium Chloride results in increased expression of GSK3B mRNA] (PMID 27377441)
- CHRM1 mRNA inhibits the reaction [Cadmium Chloride results in increased expression of MAPT protein] (PMID 27377441)
- CHRM1 mRNA inhibits the reaction [Cadmium Chloride results in increased expression of MAPT protein modified form] (PMID 27377441)
- Acetylcysteine inhibits the reaction [Cadmium Chloride results in decreased expression of CHRM2 mRNA] (PMID 29253600)
- Acetylcysteine inhibits the reaction [Cadmium Chloride results in decreased expression of CHRM3 mRNA] (PMID 29253600)
- [Cadmium Chloride results in increased abundance of Cadmium] which results in increased expression of CHRM3 mRNA (PMID 37236586)
- Acetylcysteine inhibits the reaction [Cadmium Chloride results in decreased expression of CHRM4 mRNA] (PMID 29253600)
- [Cadmium Chloride results in increased abundance of Cadmium] which results in increased expression of CHRNA4 mRNA (PMID 37325564)
- [Cadmium Chloride results in increased abundance of Cadmium] which results in increased expression of CHST13 mRNA (PMID 37236586, 37325564)
- [Cadmium Chloride results in increased abundance of Cadmium] which results in decreased expression of CHTOP mRNA (PMID 37236586)
- arjunolic acid inhibits the reaction [Cadmium Chloride results in increased phosphorylation of CHUK protein] (PMID 21420465)
- [Cadmium Chloride results in increased abundance of Cadmium] which results in increased expression of CIAO1 mRNA (PMID 37236586)
- [Cadmium Chloride results in increased abundance of Cadmium] which results in decreased expression of CIAO3 mRNA (PMID 37236586)
- [Cadmium Chloride results in increased abundance of Cadmium] which results in increased expression of CIART mRNA (PMID 37236586)
- [Cadmium Chloride results in increased abundance of Cadmium] which results in increased expression of CIBAR1 mRNA (PMID 37236586)
- [Cadmium Chloride results in increased abundance of Cadmium] which results in increased expression of CIC mRNA (PMID 37236586)
- [Cadmium Chloride results in increased abundance of Cadmium] which results in increased expression of CIDEB mRNA (PMID 37236586)
- [Cadmium Chloride results in increased abundance of Cadmium] which results in increased expression of CIDEC mRNA (PMID 36200916, 38382403)
- [Cadmium Chloride results in increased abundance of Cadmium] which results in increased expression of CIITA mRNA (PMID 37236586)
- [Cadmium Chloride results in increased abundance of Cadmium] which results in increased expression of CILK1 mRNA (PMID 37236586)
- [Cadmium Chloride results in increased abundance of Cadmium] which results in increased expression of CIMIP2A mRNA (PMID 28111341)
- [Cadmium Chloride results in increased abundance of Cadmium] which results in increased expression of CIRBP mRNA (PMID 37325564)
- [Cadmium Chloride results in increased abundance of Cadmium] which results in decreased expression of CISD2 mRNA (PMID 37236586)
- [Cadmium Chloride results in increased abundance of Cadmium] which results in increased expression of CISH mRNA (PMID 37236586)
- [Cadmium Chloride results in increased abundance of Cadmium] which results in decreased expression of CITED2 mRNA (PMID 37236586)
- [Cadmium Chloride results in increased abundance of Cadmium] which affects the expression of CKAP5 mRNA (PMID 28111341)
- [Cadmium Chloride results in increased abundance of Cadmium] which results in decreased expression of CKAP5 mRNA (PMID 37236586)
- [Cadmium Chloride results in increased abundance of Cadmium] which results in increased expression of CKB mRNA (PMID 37236586)
- [Cadmium Chloride results in increased abundance of Cadmium] which results in decreased expression of CLASP2 mRNA (PMID 37236586)
- [Cadmium Chloride results in increased abundance of Cadmium] which results in increased expression of CLASRP mRNA (PMID 28111341)
- [Cadmium Chloride results in increased abundance of Cadmium] which results in decreased expression of CLCC1 mRNA (PMID 37236586)
- [Cadmium Chloride results in increased abundance of Cadmium] which results in decreased expression of CLCN5 mRNA (PMID 37236586)
- [Cadmium Chloride results in increased abundance of Cadmium] which results in decreased expression of CLDN1 mRNA (PMID 37236586)
- [Cadmium Chloride results in increased abundance of Cadmium] which results in increased expression of CLDN1 mRNA (PMID 37325564)
- neoisoliquiritin inhibits the reaction [Cadmium Chloride results in decreased expression of CLDN1 protein] (PMID 38401882)
- 4-(4-fluorophenyl)-2-(4-hydroxyphenyl)-5-(4-pyridyl)imidazole inhibits the reaction [Cadmium Chloride results in decreased expression of CLDN11 protein] (PMID 24909373)
- [Cadmium Chloride results in increased abundance of Cadmium] which results in decreased expression of CLDN11 protein (PMID 28119612)
- DPT mutant form inhibits the reaction [Cadmium Chloride results in decreased expression of CLDN11 protein] (PMID 24909373)
- Polydeoxyribonucleotides inhibits the reaction [[Cadmium Chloride results in increased abundance of Cadmium] which results in decreased expression of CLDN11 protein] (PMID 28119612)
- [Cadmium Chloride results in increased abundance of Cadmium] which results in decreased expression of CLDN12 mRNA (PMID 28111341)
- [Cadmium Chloride results in increased abundance of Cadmium] which results in increased expression of CLDN3 mRNA (PMID 37236586)
- MT3 affects the reaction [Cadmium Chloride affects the expression of CLDN3 mRNA] (PMID 20371981)
- [Cadmium Chloride results in increased abundance of Cadmium] which results in increased expression of CLDN5 mRNA (PMID 37236586, 37325564)
- [Cadmium Chloride results in increased abundance of Cadmium] which results in increased expression of CLEC14A mRNA (PMID 37236586)
- [Cadmium Chloride results in increased abundance of Cadmium] which results in increased expression of CLEC2H mRNA (PMID 37236586)
- [Cadmium Chloride results in increased abundance of Cadmium] which results in increased expression of CLEC9A mRNA (PMID 37236586)
- [Cadmium Chloride results in increased abundance of Cadmium] which results in decreased expression of CLK1 mRNA (PMID 37325564)
- [Cadmium Chloride results in increased abundance of Cadmium] which results in increased expression of CLK3 mRNA (PMID 37236586)
- [Cadmium Chloride results in increased abundance of Cadmium] which results in decreased expression of CLK4 mRNA (PMID 37236586)
- [Cadmium Chloride results in increased abundance of Cadmium] which results in decreased expression of CLMN mRNA (PMID 37325564)
- [Cadmium Chloride results in increased abundance of Cadmium] which results in decreased expression of CLOCK mRNA (PMID 28111341, 37236586)
- [Cadmium Chloride results in increased abundance of Cadmium] which results in decreased expression of CLPS mRNA (PMID 37325564)
- [Cadmium Chloride results in increased abundance of Cadmium] which results in decreased expression of CLPX mRNA (PMID 37236586)
- [Cadmium Chloride results in increased abundance of Cadmium] which results in increased expression of CLSTN3 mRNA (PMID 37236586)
- [Methylnitronitrosoguanidine co-treated with Cadmium Chloride] results in increased expression of CLTA mRNA (PMID 19840844)
- [Cadmium Chloride results in increased abundance of Cadmium] which results in increased expression of CLTC mRNA (PMID 37325564)
- CLTC mutant form inhibits the reaction [Cadmium Chloride results in decreased expression of and affects the localization of NECTIN2 protein] (PMID 25046863)
- [Cadmium Chloride results in increased abundance of Cadmium] which results in increased expression of CLVS1 mRNA (PMID 37236586)
- [Cadmium Chloride results in increased abundance of Cadmium] which results in increased expression of CMC2 mRNA (PMID 37236586)
- [Cadmium Chloride results in increased abundance of Cadmium] which results in decreased expression of CMPK2 mRNA (PMID 37325564)
- [Cadmium Chloride results in increased abundance of Cadmium] which results in decreased expression of CMSS1 mRNA (PMID 37236586)
- [Cadmium Chloride results in increased abundance of Cadmium] which results in increased expression of CNBP mRNA (PMID 28111341)
- [Cadmium Chloride results in increased abundance of Cadmium] which results in decreased expression of CNIH2 mRNA (PMID 28111341)
- [Cadmium Chloride results in increased abundance of Cadmium] which results in increased expression of CNIH4 mRNA (PMID 37236586)
- [Cadmium Chloride results in increased abundance of Cadmium] which results in decreased expression of CNNM2 mRNA (PMID 37325564)
- [Cadmium Chloride results in increased abundance of Cadmium] which results in increased expression of CNNM2 mRNA (PMID 28111341)
- [Cadmium Chloride results in increased abundance of Cadmium] which results in decreased expression of CNNM3 mRNA (PMID 37325564)
- [Cadmium Chloride results in increased abundance of Cadmium] which results in decreased expression of CNOT2 mRNA (PMID 37236586)
- [Cadmium Chloride results in increased abundance of Cadmium] which results in decreased expression of CNOT3 mRNA (PMID 37236586)
- [Cadmium Chloride results in increased abundance of Cadmium] which results in increased expression of CNP mRNA (PMID 28111341)
- [Cadmium Chloride results in increased abundance of Cadmium] which results in increased expression of CNTNAP1 mRNA (PMID 37236586)
- [Cadmium Chloride results in increased abundance of Cadmium] which results in decreased expression of CNTRL mRNA (PMID 37236586)
- [Cadmium Chloride results in increased abundance of Cadmium] which results in decreased expression of COA3 mRNA (PMID 37236586)
- [Cadmium Chloride results in increased abundance of Cadmium] which results in decreased expression of COA8 mRNA (PMID 37236586)
- [Cadmium Chloride results in increased abundance of Cadmium] which affects the expression of COBLL1 mRNA (PMID 37236586)
- [Cadmium Chloride results in increased abundance of Cadmium] which results in increased expression of COG7 mRNA (PMID 37236586)
- [Tetradecanoylphorbol Acetate co-treated with [Cadmium Chloride results in increased abundance of Cadmium]] affects the expression of COL11A1 mRNA (PMID 31904401)
- [Cadmium Chloride results in increased abundance of Cadmium] which results in decreased expression of COL12A1 mRNA (PMID 37236586)
- [Cadmium Chloride results in increased abundance of Cadmium] which results in decreased expression of COL16A1 mRNA (PMID 37325564)
- [[Cadmium Chloride results in increased abundance of Cadmium] which co-treated with Dietary Fats] results in increased expression of COL1A1 mRNA (PMID 30912652)
- [[Cadmium Chloride results in increased abundance of Cadmium] which co-treated with Dietary Fats] results in increased expression of COL1A1 protein (PMID 30912652)
- [Cadmium Chloride results in increased abundance of Cadmium] which results in decreased expression of COL1A1 mRNA (PMID 37022104, 37325564)
- [Cadmium Chloride results in increased abundance of Cadmium] which results in increased expression of COL1A1 mRNA (PMID 36200916)
- [[Cadmium Chloride results in increased abundance of Cadmium] which co-treated with Dietary Fats] results in increased expression of COL1A2 mRNA (PMID 30912652)
- [Cadmium Chloride results in increased abundance of Cadmium] which results in decreased expression of COL1A2 mRNA (PMID 37325564)
- [Methylnitronitrosoguanidine co-treated with Cadmium Chloride] results in decreased expression of COL1A2 mRNA (PMID 19840844)
- [Cadmium Chloride results in increased abundance of Cadmium] which results in increased expression of COL2A1 mRNA (PMID 37236586)
- METTL3 protein inhibits the reaction [[Cadmium Chloride results in increased abundance of Cadmium] which results in increased expression of COL2A1 mRNA] (PMID 37236586)
- [Tetradecanoylphorbol Acetate co-treated with [Cadmium Chloride results in increased abundance of Cadmium]] affects the expression of COL2A1 mRNA (PMID 31904401)
- [[Cadmium Chloride results in increased abundance of Cadmium] which co-treated with Dietary Fats] results in increased expression of COL3A1 mRNA (PMID 30912652)
- [Cadmium Chloride results in increased abundance of Cadmium] which results in decreased expression of COL3A1 mRNA (PMID 37022104, 37325564)
- Polystyrenes promotes the reaction [[Cadmium Chloride results in increased abundance of Cadmium] which results in decreased expression of COL3A1 mRNA] (PMID 37022104)
- Acetylcholine promotes the reaction [baicalin inhibits the reaction [Cadmium Chloride results in increased expression of COL4A1 protein]] (PMID 38241915)
- baicalin inhibits the reaction [Cadmium Chloride results in increased expression of COL4A1 protein] (PMID 38241915)
- [Cadmium Chloride results in increased abundance of Cadmium] which results in decreased expression of COL4A1 mRNA (PMID 37236586)
- Choline inhibits the reaction [Cadmium Chloride results in increased expression of COL4A1 protein] (PMID 38241915)
- TFAM inhibits the reaction [Cadmium Chloride results in increased expression of COL4A1 protein] (PMID 38241915)
- [Cadmium Chloride results in increased abundance of Cadmium] which results in decreased expression of COL5A1 mRNA (PMID 37325564)
- [Cadmium Chloride results in increased abundance of Cadmium] which results in increased expression of COL5A1 mRNA (PMID 36200916, 37236586)
- [Cadmium Chloride results in increased abundance of Cadmium] which results in decreased expression of COL5A2 mRNA (PMID 37236586)
- [Cadmium Chloride results in increased abundance of Cadmium] which results in increased expression of COL5A2 mRNA (PMID 36200916)
- [Cadmium Chloride results in increased abundance of Cadmium] which results in decreased expression of COL6A1 mRNA (PMID 37236586)
- [Cadmium Chloride results in increased abundance of Cadmium] which results in increased expression of COL6A1 mRNA (PMID 36200916)
- [Methylnitronitrosoguanidine co-treated with Cadmium Chloride] results in decreased expression of COL6A1 mRNA (PMID 19840844)
- [Cadmium Chloride results in increased abundance of Cadmium] which results in decreased expression of COL7A1 mRNA (PMID 37325564)
- [Methylnitronitrosoguanidine co-treated with Cadmium Chloride] results in decreased expression of COL8A1 mRNA (PMID 19840844)
- [Cadmium Chloride results in increased abundance of Cadmium] which results in increased expression of COL9A3 mRNA (PMID 28111341)
- [Cadmium Chloride results in increased abundance of Cadmium] which results in decreased expression of COLGALT1 mRNA (PMID 37325564)
- [Cadmium Chloride results in increased abundance of Cadmium] which results in increased expression of COMMD4 mRNA (PMID 37236586)
- [Cadmium Chloride results in increased abundance of Cadmium] which results in decreased expression of COMMD6 mRNA (PMID 37236586)
- [Cadmium Chloride results in increased abundance of Cadmium] which results in increased expression of COPG1 mRNA (PMID 37236586)
- [Cadmium Chloride results in increased abundance of Cadmium] which results in increased expression of COPS2 mRNA (PMID 37325564)
- [Cadmium Chloride results in increased abundance of Cadmium] which results in decreased expression of COPS4 mRNA (PMID 37236586)
- [Cadmium Chloride results in increased abundance of Cadmium] which results in increased expression of COPS5 mRNA (PMID 28111341)
- [Cadmium Chloride results in increased abundance of Cadmium] which results in increased expression of COQ10B mRNA (PMID 37236586)
- MT3 affects the reaction [Cadmium Chloride affects the expression of COQ10B mRNA] (PMID 20371981)
- [Cadmium Chloride results in increased abundance of Cadmium] which results in increased expression of COQ2 mRNA (PMID 37236586)
- [Cadmium Chloride results in increased abundance of Cadmium] which results in increased expression of COQ3 mRNA (PMID 37325564)
- [Cadmium Chloride results in increased abundance of Cadmium] which results in decreased expression of COQ8A mRNA (PMID 37236586)
- [Cadmium Chloride results in increased abundance of Cadmium] which results in increased expression of COQ9 mRNA (PMID 37236586)
- [Cadmium Chloride results in increased abundance of Cadmium] which results in increased expression of CORO1B mRNA (PMID 37236586)
- [Cadmium Chloride results in increased abundance of Cadmium] which results in decreased expression of CORO1C mRNA (PMID 28111341)
- [Cadmium Chloride results in increased abundance of Cadmium] which results in increased expression of CORO2A mRNA (PMID 28111341)
- [Cadmium Chloride results in increased abundance of Cadmium] which results in increased expression of COX1 mRNA (PMID 37325564)
- [Cadmium Chloride results in increased abundance of Cadmium] which results in decreased expression of COX11 mRNA (PMID 37236586)
- [Cadmium Chloride results in increased abundance of Cadmium] which results in increased expression of COX15 mRNA (PMID 28111341)
- [Cadmium Chloride results in increased abundance of Cadmium] which results in increased expression of COX16 mRNA (PMID 37236586)
- [Cadmium Chloride results in increased abundance of Cadmium] which results in increased expression of COX18 mRNA (PMID 37236586)
- [Cadmium Chloride results in increased abundance of Cadmium] which results in decreased expression of COX4 protein (PMID 34481905)
- [Cadmium Chloride results in increased abundance of Cadmium] which results in increased expression of COX4I1 protein (PMID 37022104)
- [Cadmium Chloride results in increased abundance of Cadmium] which affects the expression of COX6A1 mRNA (PMID 37236586)
- [Cadmium Chloride results in increased abundance of Cadmium] which results in increased expression of COX7A2L mRNA (PMID 37325564)
- [Cadmium Chloride results in increased abundance of Cadmium] which results in decreased expression of CPA1 mRNA (PMID 37236586)
- [Cadmium Chloride results in increased abundance of Cadmium] which results in decreased expression of CPA2 mRNA (PMID 37236586)
- [Cadmium Chloride results in increased abundance of Cadmium] which results in decreased expression of CPB1 mRNA (PMID 37236586)
- [Cadmium Chloride results in increased abundance of Cadmium] which results in increased expression of CPE mRNA (PMID 37236586)
- [Cadmium Chloride results in increased abundance of Cadmium] which results in increased expression of CPEB1 mRNA (PMID 37236586)
- [Cadmium Chloride results in increased abundance of Cadmium] which results in decreased expression of CPEB2 mRNA (PMID 37236586)
- [Cadmium Chloride results in increased abundance of Cadmium] which results in decreased expression of CPEB4 mRNA (PMID 37236586)
- [Cadmium Chloride results in increased abundance of Cadmium] which results in decreased expression of CPLANE1 mRNA (PMID 37236586)
- [Cadmium Chloride results in increased abundance of Cadmium] which results in increased expression of CPLX2 mRNA (PMID 28111341)
- [Cadmium Chloride results in increased abundance of Cadmium] which results in increased expression of CPNE5 mRNA (PMID 37236586)
- [Cadmium Chloride results in increased abundance of Cadmium] which results in increased expression of CPPED1 mRNA (PMID 37236586)
- [Cadmium Chloride results in increased abundance of Cadmium] which results in decreased expression of CPS1 mRNA (PMID 37236586)
- [Cadmium Chloride results in increased abundance of Cadmium] which results in increased expression of CPT1B mRNA (PMID 37236586, 38382403)
- [Cadmium Chloride results in increased abundance of Cadmium] which results in increased expression of CPT2 mRNA (PMID 38382403)
- [Cadmium Chloride results in increased abundance of Cadmium] which results in decreased expression of CPXM1 mRNA (PMID 37325564)
- [Cadmium Chloride results in increased abundance of Cadmium] which results in increased expression of CRACR2B mRNA (PMID 37236586)
- [Cadmium Chloride results in increased abundance of Cadmium] which results in decreased expression of CRAT mRNA (PMID 37236586)
- [Cadmium Chloride results in increased abundance of Cadmium] which affects the expression of CRBN mRNA (PMID 28111341)
- [Cadmium Chloride results in increased abundance of Cadmium] which results in decreased expression of CRBN mRNA (PMID 37236586)
- Cadmium Chloride promotes the reaction [CREB1 protein modified form binds to STAR promoter] (PMID 25786521)
- [Cadmium Chloride results in increased abundance of Cadmium] which results in decreased expression of CREB1 protein (PMID 32735850)
- CREB1 protein promotes the reaction [Cadmium Chloride results in increased expression of STAR mRNA] (PMID 25786521)
- Curcumin inhibits the reaction [[Cadmium Chloride results in increased abundance of Cadmium] which results in decreased expression of CREB1 protein] (PMID 32735850)
- Pioglitazone inhibits the reaction [[Cadmium Chloride results in increased abundance of Cadmium] which results in decreased expression of CREB1 protein] (PMID 32735850)
- [Cadmium Chloride results in increased abundance of Cadmium] which results in decreased expression of CREBBP mRNA (PMID 37236586)
- [Cadmium Chloride results in increased abundance of Cadmium] which results in increased expression of CREBRF mRNA (PMID 37236586)
- [Cadmium Chloride results in increased abundance of Cadmium] which results in decreased expression of CREBZF mRNA (PMID 37236586, 37325564)
- [Cadmium Chloride results in increased abundance of Cadmium] which results in decreased expression of CREG1 mRNA (PMID 37236586)
- MT3 affects the reaction [Cadmium Chloride affects the expression of CRELD2 mRNA] (PMID 20371981)
- [Cadmium Chloride results in increased abundance of Cadmium] which results in decreased expression of CREM mRNA (PMID 37236586)
- cyanidin-3-O-beta-glucopyranoside inhibits the reaction [Cadmium Chloride results in decreased expression of CREM protein] (PMID 31014900)
- [Cadmium Chloride results in increased abundance of Cadmium] which results in increased expression of CRIP1 mRNA (PMID 37236586)
- [Cadmium Chloride results in increased abundance of Cadmium] which results in decreased expression of CRIPT mRNA (PMID 37236586)
- [Cadmium Chloride results in increased abundance of Cadmium] which results in increased expression of CRLF3 mRNA (PMID 37236586)
- [Cadmium Chloride results in increased abundance of Cadmium] which results in decreased expression of CRLS1 mRNA (PMID 37236586)
- [Cadmium Chloride results in increased abundance of Cadmium] which results in decreased expression of CRNKL1 mRNA (PMID 37236586)
- [Cadmium Chloride results in increased abundance of Cadmium] which results in increased expression of CROCC mRNA (PMID 37236586)
- [Cadmium Chloride results in increased abundance of Cadmium] which results in decreased expression of CRTC2 mRNA (PMID 37236586)
- [Cadmium Chloride results in increased abundance of Cadmium] which results in increased expression of CRY2 mRNA (PMID 37236586)
- [Cadmium Chloride results in increased abundance of Cadmium] which results in decreased expression of CRYBG1 mRNA (PMID 37236586)
- [Cadmium Chloride results in increased abundance of Cadmium] which results in increased expression of CRYL1 mRNA (PMID 37236586)
- [Cadmium Chloride results in increased abundance of Cadmium] which results in increased expression of CRYM mRNA (PMID 37236586)
- [Cadmium Chloride results in increased abundance of Cadmium] which results in increased expression of CRYZ mRNA (PMID 37236586)
- [Cadmium Chloride results in increased abundance of Cadmium] which affects the expression of CSAD mRNA (PMID 37236586)
- [Cadmium Chloride results in increased abundance of Cadmium] which results in decreased expression of CSDC2 mRNA (PMID 37325564)
- [Cadmium Chloride results in increased abundance of Cadmium] which affects the expression of CSDE1 mRNA (PMID 28111341)
- [Cadmium Chloride results in increased abundance of Cadmium] which results in increased expression of CSF1R mRNA (PMID 37236586)
- NFE2L2 inhibits the reaction [Cadmium Chloride results in increased expression of CSF3 protein] (PMID 39938575)
- Polymyxin B promotes the reaction [Cadmium Chloride results in increased expression of CSF3 protein] (PMID 26790433)
- [Cadmium Chloride results in increased abundance of Cadmium] which results in increased expression of CSGALNACT1 mRNA (PMID 37236586, 37325564)
- [Cadmium Chloride results in increased abundance of Cadmium] which affects the expression of CSK mRNA (PMID 37236586)
- [Cadmium Chloride results in increased abundance of Cadmium] which results in increased expression of CSK mRNA (PMID 37236586)
- [Cadmium Chloride results in increased abundance of Cadmium] which results in decreased expression of CSNK1D mRNA (PMID 37236586)
- [Cadmium Chloride results in increased abundance of Cadmium] which results in increased expression of CSNK1G3 mRNA (PMID 37325564)
- [Cadmium Chloride results in increased abundance of Cadmium] which results in increased expression of CSRNP1 mRNA (PMID 37236586)
- [Cadmium Chloride results in increased abundance of Cadmium] which affects the expression of CSRNP3 mRNA (PMID 28111341)
- [Cadmium Chloride results in increased abundance of Cadmium] which results in decreased expression of CSRP2 mRNA (PMID 37236586)
- [Cadmium Chloride results in increased abundance of Cadmium] which results in increased expression of CSTB mRNA (PMID 37236586)
- [Cadmium Chloride results in increased abundance of Cadmium] which results in increased expression of CSTF3 mRNA (PMID 37236586)
- [Cadmium Chloride results in increased abundance of Cadmium] which results in decreased expression of CTBP2 mRNA (PMID 28111341)
- [Cadmium Chloride results in increased abundance of Cadmium] which results in increased expression of CTBS mRNA (PMID 37236586)
- [Cadmium Chloride results in increased abundance of Cadmium] which results in decreased expression of CTDP1 mRNA (PMID 37236586)
- [Cadmium Chloride results in increased abundance of Cadmium] which results in increased expression of CTDSPL mRNA (PMID 37236586)
- [Cadmium Chloride results in increased abundance of Cadmium] which affects the expression of CTDSPL2 mRNA (PMID 28111341)
- [Cadmium Chloride results in increased abundance of Cadmium] which results in decreased expression of CTDSPL2 mRNA (PMID 37236586)
- [Cadmium Chloride results in increased abundance of Cadmium] which results in increased expression of CTF1 mRNA (PMID 37236586)
- [Cadmium Chloride results in increased abundance of Cadmium] which results in decreased expression of CTH mRNA (PMID 37236586)
- [Cadmium Chloride results in increased abundance of Cadmium] which results in increased expression of CTH mRNA (PMID 31048218)
- [Cadmium Chloride results in increased abundance of Cadmium] which results in increased expression of CTH protein (PMID 31048218)
- CTH protein affects the reaction [[Cadmium Chloride results in increased abundance of Cadmium] which results in increased expression of HMOX1 protein] (PMID 31166132)
- CTH protein affects the reaction [[Cadmium Chloride results in increased abundance of Cadmium] which results in increased expression of NFE2L2 protein] (PMID 31166132)
- CTH protein affects the reaction [[NFE2L2 protein affects the susceptibility to [Cadmium Chloride results in increased abundance of Cadmium]] which affects the activity of GPT protein] (PMID 31166132)
